Complex: PKA (RII-alpha and RII-beta)-AKAP5-ADRB1 complex
Species: Homo sapiens
Database: CORUM
Description: AKAP79 provides PKA to phosphorylate the beta(1)-AR and thereby dictate the recycling and resensitization itineraries of the beta(1)-AR.
Functions: receptor recycling; G protein-coupled receptor signaling pathway; protein kinase A signaling
Disease: ADRB1 is involved in hypertension and heart failure.
Cell line: HEK-293 cells
Purification: coimmunoprecipitation; fluorescent resonance energy transfer
Reference: PMID 16940053

Subunits (4):
- ADRB1 (adrenoceptor beta 1): Beta-1 adrenergic receptor
- AKAP5 (A-kinase anchoring protein 5): A-kinase anchor protein 5
- PRKAR2A (protein kinase cAMP-dependent type II regulatory subunit alpha): cAMP-dependent protein kinase type II-alpha regulatory subunit
- PRKAR2B (protein kinase cAMP-dependent type II regulatory subunit beta): cAMP-dependent protein kinase type II-beta regulatory subunit
